Pathway figure: Activation of TLR4 by viral glycoproteins: A double-edged sword?
Paper: Activation of TLR4 by viral glycoproteins: A double-edged sword?. Emily A. Halajian, et al. Front Microbiol. 2022;13:1007081. PMC9557975, F2
Automatic matches of the figure's words to Homo sapiens gene names (unchecked): TLR4, CD14, TIRAP, MYD88, IRF3

Caption: Representation of MyD88-dependent and-independent TLR4 signaling pathways. CD14 presents ligands such as LPS or RSV F protein to individual TLR4/MD-2 complexes, triggering them to dimerize and activate (; ). The TIR domains of the dimerized TLR4/MD-2 complex interacts with TIR domains of the adaptor protein TIRAP (), which then recruits MyD88 to initiate the MyD88-dependent signaling pathway. This pathway results in NF-κB activation and proinflammatory cytokine induction. Once the MyD88-dependent pathway has completed, the dimerized TLR4/MD-2 complex is internalized into an endosome (; ), a process that is thought to be at least partially mediated by CD14 and MD-2. Upon internalization, the adaptor protein TRAM interacts with the TIR domains of the dimerized TLR4/MD-2 complex and recruits TRIF, initiating the MyD88-independent (or TRIF-dependent) signaling pathway. The MyD88-independent pathway activates interferon regulatory factor (IRF3) leading to the production of type I interferons (IFN) and activation of interferon-stimulated genes (ISGs).
